Schematic of heme biosynthesis in bacteria
Overcoming the Heme Paradox: Heme Toxicity and Tolerance in Bacterial Pathogens  . Laura L. Anzaldi, et al. Infect Immun. 2010 Dec;78(12):4977-4989. PMC2981329, FIG. 2

Schematic of heme biosynthesis in bacteria. The first universal heme precursor is δ-aminolevulinic acid (ALA). ALA can be synthesized by one of two routes, although no bacteria are known to use both ALA synthesis pathways. (A) Succinyl-CoA and glycine are converted into ALA by ALA synthase (hemA). HemA, however, has been identified only in members of the Alphaproteobacteria. (B) Most bacteria synthesize ALA from glutamyl-tRNAGlu by the C5pathway using GtrA and HemL. (C) The rest of the heme biosynthesis pathway is highly conserved. ALA dehydratase (hemB) synthesizes porphobilinogen (PBG) from two ALA molecules. PBG deaminase (hemC) converts four PBG molecules into hydroxymethylbilane. Linear hydroxymethylbilane is fused into a ring by uroporphyrinogen III synthase (hemD) to make uroporphyrinogen III. Four carboxyl groups are removed by uroporphyrinogen decarboxylase (hemE) to make coproporphyrinogen III. Next, a coproporphyrinogen oxidase, either HemN (oxygen independent) or HemF (oxygen dependent), converts coproporphyrinogen III to protoporphyrinogen IX. Protoporphyrinogen IX is then oxidized to protoporphyrin IX by a protoporphyrinogen oxidase, either HemG (O2 independent) or HemY (O2 dependent) (, ). Finally, ferrochelatase (hemH) catalyzes the protoporphyrin IX chelation of ferrous iron to form protoheme. This protoheme can be utilized directly or modified further before being used as a prosthetic group in hemoproteins.

Text mining of the figure suggests these Homo sapiens genes: F8
